MARK3
Mus musculus, iPTMnet

Note: the organism is that of the substrates

Substrates (phosphorylation sites) (2):
- Hdac7 (histone deacetylase 7): S178 (UniProt); PMID 18509061
- Ksr1 (kinase suppressor of ras 1): S297 (UniProt); S392 (UniProt); PMID 11741534, 12941695
